Candidate Homo sapiens genes, from OCR of the figure and alias matching: ALAD, CPO, FH, UROD, UROS

Caption: Heme biosynthesis pathway in mammalian cells. The pathway involves eight enzymes, four located in the cytoplasm and the other four in the mitochondria. The first and limiting step is the decarboxylative condensation of the non-essential amino acid glycine with succinyl-CoA coming from the tricarboxylic acid (TCA) cycle, which is catalysed to form δ-aminolevulinic acid (ALA) by ALA-synthase (ALAS). Eight ALA molecules are required to synthesize four porphobilinogen (PBG) molecules that, subsequently, are used for the synthesis of a single hydroxymethylbilane molecule that is promptly converted to cyclic tetrapyrroles known as porphyrinogens, and finally to a heme prosthetic group []. ALAD = δ-aminolevulinic acid dehydratase; PBGD = porphobilinogen deaminase; UROS = Uroporphyrinogen III synthase; UROD = Uroporphyrinogen III decarboxylase; CPO = coproporphyrinogen oxidase; PPO = protoporphyrinogen oxidase; FC = ferrochelatase.
Paper: Recent Insights into the Pathogenesis of Acute Porphyria Attacks and Increasing Hepatic PBGD as an Etiological Treatment. Daniel Jericó, et al. Life (Basel). 2022 Nov;12(11):1858. PMC9694773, F1
Pathway figure: The Pathogenesis of Acute Porphyria Attacks and Increasing Hepatic PBGD as an Etiological Treatment
